Impact (MGI:MGI:1098233)
GO-CAM causal activity model. Organism: Mus musculus.

Annotated activities:
- Impact acts causally upstream of or within regulation of translational initiation [direct assay: PMID 15937339]
- Impact acts causally upstream of or within negative regulation of protein phosphorylation [direct assay: PMID 15937339]
- Impact has protein binding; input Gcn1 [physical interaction: PMID 15937339]